Adenylyl Cyclase Inhibitors
Homo sapiens, Comparative Toxicogenomics Database, MeSH D000067956

Adenylyl Cyclase Inhibitors results in decreased degradation of protein:
- SQSTM1 (PMID 25943029)

Interactions in context:
- Adenylyl Cyclase Inhibitors inhibits the reaction [Resveratrol results in increased degradation of SQSTM1 protein] (PMID 25943029)

Effects on cell and tissue processes:
- Adenylyl Cyclase Inhibitors results in decreased cAMP biosynthetic process, in Hep G2 Cells (PMID 25943029)
- Adenylyl Cyclase Inhibitors inhibits the reaction [Resveratrol affects cAMP metabolic process], in Hep G2 Cells (PMID 25943029)
- Adenylyl Cyclase Inhibitors inhibits the reaction [[Resveratrol affects cAMP metabolic process] which results in increased abundance of Cyclic AMP], in Hep G2 Cells (PMID 25943029)
- Adenylyl Cyclase Inhibitors inhibits the reaction [Resveratrol results in increased positive regulation of autophagosome assembly], in Hep G2 Cells (PMID 25943029)
- Adenylyl Cyclase Inhibitors results in decreased positive regulation of autophagosome assembly, in Hep G2 Cells (PMID 25943029)
